Organism: Vibrio vulnificus (strain CMCP6)

Member: Lipoprotein signal peptidase, gene lspA (VV1_0506), UniProt Q8DES8, EC 3.4.23.36
  Release of signal peptides from bacterial membrane prolipoproteins. Hydrolyzes -Xaa-Yaa-Zaa-|-(S,diacylglyceryl)Cys-, in which Xaa is hydrophobic (preferably Leu), and Yaa (Ala or Ser) and Zaa (Gly or Ala) have small, neutral side chains.
  Location: Cell inner membrane; Multi-pass membrane protein
  Evidence for the pathway: by sequence model

Pathway: lipoprotein biosynthesis (signal peptide cleavage) (protein modification) in Vibrio vulnificus (strain CMCP6).
